SNORA25 (Homo sapiens): relations recorded in Comparative Toxicogenomics Database

SNORA25 is affected by bisphenol A [PMID 24586524, 31715268]; cisplatin [PMID 27392435]; cyclosporin A [PMID 20106945]; leflunomide [PMID 28988120]; quercetin [PMID 21632981]; temozolomide [PMID 31758290]; valproic acid [PMID 25979313].